Reaction: (2S)-2-methylbutanoyl-CoA + 4-(3-methylbutanoyl)sucrose = 3-(2-methylbutanoyl)-4-(3-methylbutanoyl)sucrose + CoA
Mass and charge balanced.

The same reaction in each source database:
- MetaCyc: 4-(3-methylbutanoyl)sucrose + 2-methylbutanoyl-CoA => 3-(2-methylbutanoyl)-4-(3-methylbutanoyl)sucrose + coenzyme A

Names: sucrose-4-isovalerate-3-(2-methylbutanoyl)transferase
EC numbers: 2.3.1
Source identifiers: MetaCyc RXN18C3-31
MetaNetX MNXR165298
